Caption: Model of metformin action in the hepatocyte and cancer cells. Metformin inhibits mitochondrial complex I, blocks adenosine triphosphate (ATP) production and results in an accumulation of adenosine monophosphate (AMP), which in turn activates the glycolytic pathway. Accumulation of AMP activates AMP kinase (AMPK), which contributes to the improved insulin sensitivity. Besides, metformin suppresses mitochondrial glycerophosphate dehydrogenase (mitoGPD), which catalyzes the oxidation of glycerol-3-phosphate to dihydroxyacetone phosphate in hepatic cells, alters the mitochondrial and cytosolic redox state, and reduces reactive oxygen species production, mechanisms linked to inhibiting gluconeogenesis. Cancer cells produce most ATP through the oxidative phosphorylation system (OXPHOS), but some ATP is generated through glycolysis. Cancer cells with deficiencies in glucose utilization or complex I are sensitive to metformin, but cancer cells without those deficiencies are not, in which the combination with glycolysis inhibitors is effective in inhibiting cancer cell growth. ADP, adenosine diphosphate; LDHA, lactic dehydrogenase; NAD, nicotinamide adenine; NADH, nicotinamide adenine dehydrogenase; PDH, pyruvate dehydrogenase; PKA, cyclic AMP-dependent protein kinase; TCA, tricarboxylic acid.
Paper: Metformin as an anticancer drug: A Commentary on the metabolic determinants of cancer cell sensitivity to glucose limitation and biguanides. In-Sung Song, et al. J Diabetes Investig. 2015 Sep;6(5):516-518. PMC4578488, F1
Pathway figure: Metformin action in the hepatocyte and cancer cells
